High-throughput cluster 364
Organism: Saccharomyces cerevisiae S288C
Source: YHTP2008, clusters from affinity purification and mass spectrometry

Subunits:
1. FBP26
2. YLR345W